EC 2.6.1.89: dTDP-3-amino-3,6-dideoxy-alpha-D-glucopyranose transaminase

Other names: dTDP-3-dehydro-6-deoxy-D-glucose 3-aminotransferase; dTDP-3-keto-6-deoxy-D-glucose 3-aminotransferase; TDP-3-dehydro-6-deoxy-D-glucose 3-aminotransferase; TDP-3-keto-6-deoxy-D-glucose 3-aminotransferase
Class: Transferases (EC 2.-.-.-) > Transferring nitrogenous groups (EC 2.6.-.-) > Transaminases (EC 2.6.1.-)
Reaction catalysed:
- dTDP-3-amino-3,6-dideoxy-alpha-D-glucose + 2-oxoglutarate = dTDP-3-dehydro-6-deoxy-alpha-D-glucose + L-glutamate
Rhea reactions: dTDP-3-amino-3,6-dideoxy-alpha-D-glucose + 2-oxoglutarate = dTDP-3-dehydro-6-deoxy-alpha-D-glucose + L-glutamate (RHEA:31667)
Comments:
- The reaction occurs in the reverse direction.
- The enzyme is involved in biosynthesis of D-mycaminose.
